acetylhydrazine
Homo sapiens, Comparative Toxicogenomics Database, MeSH C014949

Interactions in context:
- [acetylhydrazine co-treated with NADP] results in decreased activity of CYP2E1 protein (PMID 39047805)
- MPO protein results in increased oxidation of acetylhydrazine (PMID 26867495)
- [MPO protein results in increased oxidation of acetylhydrazine] which results in increased chemical synthesis of Free Radicals (PMID 26867495)
